NiaR regulon
Clostridium difficile 630, RegPrecise 3

Biological process: NAD biosynthesis
Effector: Niacin
Regulator family: NiaR
Regulator locus tag: CD0012
Regulog: NiaR - Clostridia-2
Regulator type: Transcription factor
Regulation mode: repressor
Size: 4 genes in 2 operons
Method: comparative genomics reconstruction; positions are relative to the first gene's start codon

Regulated operons:
Operon niaY
  Sites: TTTTAGTGAAATAACATTTGTC at -92 (score 4.4); AACATTTGTCTTGTCAGCTGAA at -80 (score 4.6)
  niaY (CD2256): Predicted nicotinate-regulated transporter NiaY
Operon nadA-nadB-nadC
  Site: TACAGGTGTATATACACTAGTA at -43 (score 6)
  nadA (CD2372): Quinolinate synthetase (EC 4.1.99.-)
  nadB (CD2371): L-aspartate oxidase (EC 1.4.3.16)
  nadC (CD2370): Quinolinate phosphoribosyltransferase [decarboxylating] (EC 2.4.2.19)
